L-isoleucine biosynthesis in Parabacteroides distasonis (strain ATCC 8503 / DSM 20701 / CIP 104284 / JCM 5825 / NCTC 11152)

Class: Amino-acid biosynthesis

Sub-pathway: L-isoleucine from 2-oxobutanoate
Step 3 of 4: Dihydroxy-acid dehydratase, gene ilvD (BDI_2073), UniProt A6LDP0, EC 4.2.1.9
  (2R)-2,3-dihydroxy-3-methylbutanoate => 3-methyl-2-oxobutanoate + H2O [RHEA:24809]
  (2R,3R)-2,3-dihydroxy-3-methylpentanoate => (S)-3-methyl-2-oxopentanoate + H2O [RHEA:27694]
  Cofactors: [2Fe-2S] cluster, Mg(2+)
  Evidence for the pathway: by sequence model
